Gautam2020-Metabolic network of Thermotoga sp. Strain RQ7 (BioModels BIOMD0000001092): Pantothenate and CoA biosynthesis
Organism: Thermotoga sp. RQ7
10 reactions and 9 genes.
The model assigns no subsystems; reactions are grouped by the KEGG pathway of their KEGG reaction, so a group may be only a fragment of its pathway.

- 2_Oxoglutarate + L-Valine ⇌ 3-Methyl-2-oxobutanoate + L-Glutamate in the cytosol. Valine transaminase (EC 2.6.1.42, 2.6.1.6), encoded by TRQ7_RS00485. Rhea 24813, 24816; KEGG R01214; MetaNetX MNXR96230.
- 3-Methyl-2-oxobutanoate + H2O + 5,10-Methylenetetrahydrofolate → 2-Dehydropantoate + 5,6,7,8-Tetrahydrofolate in the cytosol. 3-methyl-2-oxobutanoate hydroxymethyltransferase (EC 2.1.2.11), encoded by TRQ7_RS05965. Rhea 11824, 11827; KEGG R01226; MetaNetX MNXR101702.
- 2-Dehydropantoate + H + NADPH → NADP + (R)-Pantoate in the cytosol. 2-dehydropantoate 2-reductase (EC 1.1.1.169), encoded by TRQ7_RS02025. Rhea 16233, 16234; KEGG R02472; MetaNetX MNXR97779.
- Beta-Alanine + ATP + (R)-Pantoate → AMP + H + (R)-Pantothenate + Diphosphate in the cytosol. Pantothenate synthase (EC 6.3.2.1), encoded by TRQ7_RS08785. Rhea 10914, 10913; KEGG R02473; MetaNetX MNXR102345.
- ATP + (R)-Pantothenate → D-4'-Phosphopantothenate + ADP + H in the cytosol. Pantothenate kinase (EC 2.7.1.33), encoded by TRQ7_RS00220. Rhea 16376, 16375; KEGG R03018; MetaNetX MNXR103050.
- D-4'-Phosphopantothenate + CTP + L-Cysteine → N-((R)-4-Phosphopantothenoyl)-L-cysteine + CMP + H + Diphosphate in the cytosol. Phosphopantothenate-cysteine ligase (EC 6.3.2.5), encoded by TRQ7_RS05715. Rhea 19399, 19400; KEGG R04231; MetaNetX MNXR103119.
- N-((R)-4-Phosphopantothenoyl)-L-cysteine + H → CO2 + Pantetheine 4'-phosphate in the cytosol. Phosphopantothenoylcysteine decarboxylase (EC 4.1.1.36), encoded by TRQ7_RS05715. Rhea 16793, 16796; KEGG R03269; MetaNetX MNXR103098.
- ATP + H + Pantetheine 4'-phosphate ⇌ Dephospho-CoA + Diphosphate in the cytosol. Pantetheine-phosphate adenylyltransferase (EC 2.7.7.3), encoded by TRQ7_RS00945. Rhea 19803, 19802; KEGG R03035; MetaNetX MNXR95892.
- ATP + Dephospho-CoA → ADP + CoA + H in the cytosol. Dephospho-CoA kinase (EC 2.7.1.24), encoded by TRQ7_RS07395. Rhea 18248, 18245; KEGG R00130; MetaNetX MNXR97762.
- L-Aspartate + H → Beta-Alanine + CO2 in the cytosol. Aspartate 1-decarboxylase (EC 4.1.1.15, 4.1.1.11), encoded by TRQ7_RS09380. Rhea 19500, 19499; KEGG R00489; MetaNetX MNXR96077.

Genes: TRQ7_RS00485, TRQ7_RS05965, TRQ7_RS02025, TRQ7_RS08785, TRQ7_RS00220, TRQ7_RS05715, TRQ7_RS00945, TRQ7_RS07395, TRQ7_RS09380